Chondroitin-D-glucuronates (cpd26716) in ModelSEED biochemistry

formula C6H7O7R2, charge -1; SMILES *O[C@@H]1O[C@H](C(=O)[O-])[C@@H](O*)[C@H](O)[C@H]1O

Synonyms: a [chondroitin] containing beta-D-glucuronate; a beta-D-glucuronate in [chondroitin]

MetaCyc Chondroitin-D-glucuronates

Formed in:
- H2O + Chondroitin-sulfate-GlcA2S <=> Sulfate + H+ + Chondroitin-D-glucuronates (rxn17885, EC 3.1.6.18)
Consumed in:
- Chondroitin-D-glucuronates <=> DERMATAN-L-IDURONATE (rxn19308, EC 5.1.3.19)
- 3-phosphoadenylylsulfate + Chondroitin-D-glucuronates <=> Adenosine 3-5-bisphosphate + H+ + Chondroitin-sulfate-GlcA2S (rxn21947, EC 2.8.2.-)